Pathway figure: Bacterial methionine and cysteine interconversion pathways
Paper: In Helicobacter pylori, LuxS Is a Key Enzyme in Cysteine Provision through a Reverse Transsulfuration Pathway . Neil C. Doherty, et al. J Bacteriol. 2010 Mar;192(5):1184-1192. PMC2820867, F1

Caption: Bacterial methionine and cysteine interconversion pathways. The activated methyl cycle (AMC) regenerates the active methyl donor, SAM, from the toxic methyl transferase product, SAH. SAH is metabolized in one of two ways. Many bacteria, including H. pylori, generate homocysteine from SAH in a two-step manner: a nucleosidase, Pfs, converts SAH to SRH, and then LuxS converts this to homocysteine and DPD. The alternative route produces homocysteine directly from SAH in a one-step reaction requiring SAH hydrolase (, ). Many bacteria synthesize cysteine through the sulfate assimilatory cysteine biosynthetic pathway, which uses inorganic sulfur as a substrate (pathway bounded by a dashed triangle). Enzymes with previously described homologues in H. pylori are shown in red. Enzymes that do not have homologues in H. pylori are shown in black. The reactions of the transsulfuration and reverse transsulfuration pathways, which are a major focus of this paper, are shown in green and blue, respectively. We show in this paper that CysKHp is the candidate cystathionine β-synthase and MetBHp the candidate cystathionine γ-lyase in the reverse transsulfuration pathway. We suggest that these genes be renamed mccA (methionine-to-cysteine-conversion gene A) and mccB, respectively. CBL, cystathionine β-lyase; CBS, cystathionine β-synthase; CGL, cystathionine γ-lyase; CGS, cystathionine γ-synthase; DPD, 4,5-dihydroxy-2,3-pentanedione; LuxS, S-ribosylhomocysteinase/autoinducer 2 synthase; MetE/MetH, methionine synthase; MetK, S-adenosylmethionine synthase; Pfs, 5′-methylthioadenosine nucleosidase/S-adenosylhomocysteine nucleosidase; SAM, S-adenosylmethionine; SAH, S-adenosylhomocysteine; SRH, S-ribosylhomocysteine.
